Ligand: SR16835
Type: synthetic organic

Targets:
κ receptor [OPRK1] (agonist; pKi 6.2; human; PMID 19773529)
μ receptor [OPRM1] (agonist; pKi 7.1; human; PMID 19773529)
NOP receptor [OPRL1] (agonist; pEC50 7.3; human; PMID 19773529)
NOP receptor [OPRL1] (agonist; pKi 7.9; human; PMID 19773529)